GLP1R (glucagon-like peptide 1 receptor)
Signalling relations curated in SPIKE. Organism: Homo sapiens.

- Member of: SECRETIN receptors (family)
- Interacts with: CALM3 [PMID 15670850]